Text mining of the figure suggests these Homo sapiens genes: CTNNB1, LEF1, CPT1A

Caption: The proposed mechanism by which C6orf15 activates the WNT/β-catenin signalling pathway to promote the EMT and fatty acid metabolism in colorectal cancer
Paper: C6orf15 promotes liver metastasis via WNT/β-catenin signalling in colorectal cancer. Jiankang Yu, et al. Cancer Cell Int. 2024;24:146. PMC11040941, F6
Pathway figure: C6orf15 promotes liver metastasis via WNT/Beta-catenin signalling in colorectal cancer
